Organism: Chlorella vulgaris (Green alga)

Member: Light-independent protochlorophyllide reductase subunit B, gene chlB, UniProt P56302, EC 1.3.7.7
  chlorophyllide a + oxidized 2[4Fe-4S]-[ferredoxin] + 2 ADP + 2 phosphate = protochlorophyllide a + reduced 2[4Fe-4S]-[ferredoxin] + 2 ATP + 2 H2O [RHEA:28202]
  Cofactors: [4Fe-4S] cluster
  Location: Plastid, chloroplast
  Evidence for the pathway: by sequence model
Member: Light-independent protochlorophyllide reductase iron-sulfur ATP-binding protein, gene chlL, UniProt P56291, EC 1.3.7.7
  chlorophyllide a + oxidized 2[4Fe-4S]-[ferredoxin] + 2 ADP + 2 phosphate = protochlorophyllide a + reduced 2[4Fe-4S]-[ferredoxin] + 2 ATP + 2 H2O [RHEA:28202]
  Cofactors: [4Fe-4S] cluster
  Location: Plastid, chloroplast
  Function: Component of the dark-operative protochlorophyllide reductase (DPOR) that uses Mg-ATP and reduced ferredoxin to reduce ring D of protochlorophyllide (Pchlide) to form chlorophyllide a (Chlide). This reaction is light-independent. The L component serves as a unique electron donor to the NB-component of the complex, and binds Mg-ATP.
  Evidence for the pathway: by sequence model
Member: Light-independent protochlorophyllide reductase subunit N, gene chlN, UniProt P56303, EC 1.3.7.7
  chlorophyllide a + oxidized 2[4Fe-4S]-[ferredoxin] + 2 ADP + 2 phosphate = protochlorophyllide a + reduced 2[4Fe-4S]-[ferredoxin] + 2 ATP + 2 H2O [RHEA:28202]
  Cofactors: [4Fe-4S] cluster
  Location: Plastid, chloroplast
  Function: Component of the dark-operative protochlorophyllide reductase (DPOR) that uses Mg-ATP and reduced ferredoxin to reduce ring D of protochlorophyllide (Pchlide) to form chlorophyllide a (Chlide). This reaction is light-independent. The NB-protein (ChlN-ChlB) is the catalytic component of the complex.
  Evidence for the pathway: by sequence model

Pathway: chlorophyll biosynthesis (light-independent) (porphyrin-containing compound metabolism) in Chlorella vulgaris (Green alga).
